A drug

## Properties
- Formula: C1317H2043N361O395S9
- Exact mass: 29523.8362
- Mol weight: 29542.10

## Efficacy
- Antithrombocytopenia, Thrombopoietin receptor agonist

## Diseases
- Chronic immune thrombocytopenia

## Targets
- MPL (TPOR, CD110)

## Pathways of the targets
- Cytokine-cytokine receptor interaction (hsa04060)
- JAK-STAT signaling pathway (hsa04630)

Name of this drug: Romiplostim (USAN/INN)
KEGG drug D08990
Also called: Romiplostim (genetical recombination) (JAN); Nplate (TN); Romiplate (TN)

## Classification
- Anatomical Therapeutic Chemical (ATC) classification > B BLOOD AND BLOOD FORMING ORGANS > B02 ANTIHEMORRHAGICS > B02B VITAMIN K AND OTHER HEMOSTATICS > B02BX Other systemic hemostatics > B02BX04 Romiplostim
- USP drug classification > Blood Products and Modifiers > Blood Products and Modifiers, Other > Romiplostim
- Therapeutic category of drugs in Japan > 3  Agents affecting metabolism > 39  Other agents affecting metabolism > 399  Miscellaneous > 3999  Others
- Target-based classification of drugs > Signaling molecules and receptors > Cytokine receptors > CSF and other factor receptors > MPL (TPOR, CD110)
- New drug approvals in the USA [br08319.html] > New molecular entities and new therapeutic biological products
- New drug approvals in Europe [br08329.html] > European public assessment reports (EPAR) authorised medicine
- New drug approvals in Japan [br08318.html] > Drugs with new active ingredients
- New drug approvals in the USA, Europe and Japan [br08328.html] > Approval dates by FDA, EMA and PMDA

## Comment
- Fusion protein (Thrombopoietin-binding peptide fused to Fc of human IgG1)
- Treatment of immune thrombocytopenic purpura (ITP)
- Therapeutic category: 3999
- ATC code: B02BX04
- Product: D08990<JP/US>

## Cross-references
- CAS: 267639-76-9
- PubChem: 96025673
